VU0119498
Type: synthetic organic

Targets:
- M1 receptor [CHRM1] (allosteric modulator, positive; pEC50 5.2; human; PMID 19438238)
- M3 receptor [CHRM3] (allosteric modulator, positive; pEC50 5.2; human; PMID 19438238)
- M5 receptor [CHRM5] (allosteric modulator, positive; pEC50 5.4; human; PMID 19438238)